# (2E,6E)-farnesyl-diphosphate diphosphate-lyase [cyclizing, (-)-alpha-cuprenene-forming]
KEGG reaction R09895

Equation
trans,trans-Farnesyl diphosphate <=> (-)-alpha-Cuprenene + Diphosphate

Compounds
  Diphosphate (C00013, H4P2O7)
  trans,trans-Farnesyl diphosphate (C00448, C15H28O7P2)
  (-)-alpha-Cuprenene (C20180, C15H24)

Substrate-product pairs
  trans,trans-Farnesyl diphosphate / (-)-alpha-Cuprenene (RC02787)

Enzymes
  (-)-alpha-cuprenene synthase (EC 4.2.3.95)

Cross-references
  RHEA: 32030
